A KEGG ortholog group

## Pathways
* Cadherin signaling (map04519)

## Diseases
* Deafness, autosomal recessive (H00605)

## Functional classification
* KEGG Orthology (KO) > Brite Hierarchies > Protein families: signaling and cellular processes > Transporters
* KEGG Orthology (KO) > Brite Hierarchies > Protein families: signaling and cellular processes > Cilium and associated proteins
* Transporters > Other transporters > Pores ion channels
* Cilium and associated proteins > Other cilia and associated proteins > Stereociliary proteins

The ortholog described above: LHFPL tetraspan subfamily member protein
KEGG ortholog K23893
Symbol: LHFPL

## Genes in model organisms
* Homo sapiens (human): LHFPL2, LHFPL6, LHFPL5, LHFPL1, LHFPL4, LHFPL3
* Mus musculus (house mouse): Lhfpl6, Lhfpl2, Lhfpl1, Lhfpl3, Lhfpl4, Lhfpl5
* Drosophila melanogaster (fruit fly): Tmhs, CG3770
* Caenorhabditis elegans (nematode): lhfp-4
* Rattus norvegicus (rat): Lhfpl3, Lhfpl5, Lhfpl2, Lhfpl1, Lhfpl4, Lhfpl6
* Danio rerio (zebrafish): lhfpl4a, LOC100334706, lhfpl2a, lhfpl3, lhfpl6, lhfpl2b, lhfpl5a, lhfpl4b, lhfpl5b

## Cross-references
* TC: 1.A.82.1

## References
* Huang C et al. Isolation, tissue distribution and prokaryotic expression of a novel human X-linked gene LHFPL1. DNA Seq 15:299-302 (2004) doi:10.1080/10425170412331279620
* Zhao F et al. Novel function of LHFPL2 in female and male distal reproductive tract development. Sci Rep 6:23037 (2016) doi:10.1038/srep23037
* Wu M et al. Impairment of Inhibitory Synapse Formation and Motor Behavior in Mice Lacking the NL2 Binding Partner LHFPL4/GARLH4. Cell Rep 23:1691-1705 (2018) doi:10.1016/j.celrep.2018.04.015
